MMP19: pathway-derived functional interactions
Reactome functional interaction network. Organism: Homo sapiens.

- MMP19 acts on [catalysis] ACTA1, ACTA2, ACTB, ACTBL2, ACTC1, ACTG1, ACTG2, ACTR2, BCAN, CDH1, CDH3, CTNNA1, CTNNA2, CTNNB1, JUP, LAMA3, LAMB3, LAMC2, NID1.
- MMP19 is acted on by [expression control] CEBPB, NANOG.